a 1-acyl-2-arachidonoyl-phosphatidylinositol 4-phosphate (cpd45178) in ModelSEED biochemistry

formula C30H46O16P2R, charge -3; SMILES *C(=O)OC[C@H](COP(=O)([O-])O[C@H]1[C@H](O)[C@@H](O)[C@H](OP(=O)([O-])[O-])[C@@H](O)[C@H]1O)OC(=O)CCC/C=C\C/C=C\C/C=C\C/C=C\CCCCC

MetaCyc 1-Acyl-2-Arachidonoyl-PI-4P

Formed in:
- ATP + a 1-acyl-2-(5Z,8Z,11Z,14Z-eicosatetraenoyl)-sn-glycero-3-phospho-(1D-myo-inositol) <=> ADP + H+ + a 1-acyl-2-arachidonoyl-phosphatidylinositol 4-phosphate (rxn60629)
Consumed in:
- ATP + a 1-acyl-2-arachidonoyl-phosphatidylinositol 4-phosphate <=> ADP + H+ + a 1-acyl-2-arachidonoyl-sn-glycero-3-phospho-D-myo-inositol 4,5-bisphosphate (rxn58443)